Ligand: Glg1
Organism: Mus musculus
Protein name: Golgi apparatus protein 1

Receptors in cell-cell communication lists:
Ntrk1 (High affinity nerve growth factor receptor): listed by NicheNet v1; predicted
Sele (E-selectin): listed by ConnectomeDB2025; most lists have ligand and receptor the other way round; PMID 11404363